Reaction: N-Succinyl-L-tyrosine <-> N-Succinyl-D-tyrosine (SABIO-RK)
MetaNetX Reaction: MNXR134005

Geobacillus kaustophilus: Acting on amino acids and derivatives (EC 5.1.1), menC (Q5L1G9). Source: Evolution of enzymatic activities in the enolase superfamily: N-succinylamino acid racemase and a new pathway for the irreversible conversion of D- to L-amino acids (PMID 16584181).
  - N-Succinyl-L-tyrosine => N-Succinyl-D-tyrosine; recombinant; pH 7.9, 25 °C; kcat/Km(N-Succinyl-L-tyrosine) 2e+04 ± 2000 M^-1 s^-1, kcat 52 ± 4 s^-1, Km(N-Succinyl-L-tyrosine) 0.0026 ± 0.0007 M